MNXR168869: sn-2 acyl-lipid omega-3 desaturase (ferredoxin)

Reaction: 2 oxidized [2Fe-2S]-[ferredoxin] (MNXM1089881) + (9Z,12Z,15Z)-octadecatrienoyl-containing glycerolipid (MNXM15936) + 2 H2O (WATER) = 2 reduced [2Fe-2S]-[ferredoxin] (MNXM1089882) + a (9Z,12Z)-octadecadienoyl-containing glycerolipid (MNXM162256) + O2 (MNXM735438)
Not balanced or not checked.
EC numbers: 1.14.19.35 (sn-2 acyl-lipid omega-3 desaturase (ferredoxin))

The same reaction in each source database:
- Rhea 46408: a (9Z,12Z)-octadecadienoyl-containing glycerolipid + 2 reduced [2Fe-2S]-[ferredoxin] + O2 + 2 H(+) = (9Z,12Z,15Z)-octadecatrienoyl-containing glycerolipid + 2 oxidized [2Fe-2S]-[ferredoxin] + 2 H2O
